MNXR196700: reaction in the MetaNetX namespace

Reaction: 2,4-dihydroxyquinoline + Acceptor = a reduced two electron carrier + 4-hydroxy-2(1H)-quinolone
Not balanced or not checked.

The same reaction in each source database:
- ModelSEED rxn41341: Acceptor + 2,4-dihydroxyquinoline = 4-Hydroxy-2-quinolone + Donor-H2
